MNXR137122: Chondroitin 6-sulfate transport via proton symport

Reaction: PMF (MNXM01) [side 1] + Chondroitin 6-sulfate (MNXM92171) [side 1] = PMF (MNXM01) [side 2] + Chondroitin 6-sulfate (MNXM92171) [side 2]
Mass and charge balanced. Transport between compartments.
Compounds:
- PMF (MNXM01; mnx:PMF), H, charge 1, SMILES [H+]
- Chondroitin 6-sulfate (MNXM92171; seedM:cpd11717)

The same reaction in each source database:
- ModelSEED rxn12614 (Chondroitin 6-sulfate transport via proton symport): H+ [outside] + Chondroitin 6-sulfate [outside] = H+ [inside] + Chondroitin 6-sulfate [inside]
